UMP biosynthesis II (MetaCyc pathway)

8 reactions in ModelSEED biochemistry, ordered through shared intermediates.

1. H2O + 2 ATP + L-Glutamine + H2CO3 <=> 2 ADP + Phosphate + L-Glutamate + 2 H+ + Carbamoylphosphate
  hydrogen-carbonate:L-glutamine amido-ligase (ADP-forming, carbamate-phosphorylating), rxn00414; EC 6.3.5.5; dG'0 -4.0 +/- 2.0 kcal/mol (dGPredictor)
2. L-Aspartate + Carbamoylphosphate <=> Phosphate + H+ + N-Carbamoyl-L-aspartate
  carbamoyl-phosphate:L-aspartate carbamoyltransferase, rxn01018; EC 2.1.3.2; dG'0 -5.2 +/- 0.0 kcal/mol (openTECR)
3. H2O + S-Dihydroorotate <=> H+ + N-Carbamoyl-L-aspartate
  (S)-dihydroorotate amidohydrolase, rxn01465; EC 3.5.2.3; dG'0 -1.1 +/- 0.5 kcal/mol (openTECR)
4. H+ + Orotidylic acid => CO2 + UMP
  orotidine-5'-phosphate carboxy-lyase (UMP-forming), rxn00710; EC 4.1.1.23
5. O2 + S-Dihydroorotate => H2O2 + Orotate
  (S)-dihydroorotate:fumarate oxidoreductase, rxn01360; EC 1.3.3.1, 1.3.98.1
6. PPi + Orotidylic acid <=> PRPP + Orotate
  Orotidine-5'-phosphate:diphosphate phospho-alpha-D-ribosyl-transferase, rxn01362; EC 2.4.2.10; dG'0 -1.3 +/- 0.6 kcal/mol (openTECR)
7. Fumarate + S-Dihydroorotate => Succinate + Orotate
  Fumarate dependent DHORD, rxn13251; EC 1.3.98.1; dG'0 -14.3 +/- 0.6 kcal/mol (eQuilibrator)
8. Phosphate + H+ => L-Aspartate + Carbamoylphosphate
  unnamed reaction, rxn46468; EC 2.1.3.2

Classes: UMP Biosynthesis; Pyrimidine Ribonucleotide De Novo Biosynthesis; Pyrimidine Nucleotide De Novo Biosynthesis; Pyrimidine Nucleotide Biosynthesis; Nucleoside and Nucleotide Biosynthesis